# YhcF regulon

Organism: Clostridium beijerincki NCIMB 8052
Source: RegPrecise 3
Regulator type: Transcription factor
Size: 3 genes in 1 operons
Method: comparative genomics reconstruction; positions are relative to the first gene's start codon

Regulated operons:
Operon yhcF-yhcG-yhcI
  Site: TTGTATTAACAACTTAGTACAA at -57 (score 5)
  yhcF (Cbei_0791): Transcriptional regulator, GntR family
  yhcG (Cbei_0790): ABC-type multidrug transport system, ATPase component
  yhcI (Cbei_0789): ABC-type multidrug transport system, permease component

Biological process: Multidrug resistance; Multidrug efflux
Regulator family: GntR/Others
Regulator locus tag: Cbei_0791
Regulog: YhcF - Clostridia-1
